Enzyme: Transferred to 3.4.19.2
EC 3.4.15.2
Class: Hydrolases > Acting on peptide bonds (peptidases) > Peptidyl-dipeptidases

Comment:
* Transferred entry: pepdidyl carboxyamidase. Now EC 3.4.19.2, peptidyl-glycinamidase

History:
* EC 3.4.15.2 created 1978, deleted 1981
